Reaction: 1,2-Diacyl-sn-glycerol(18:2(9Z,12Z)/20:5(5Z,8Z,11Z,14Z,17Z)) + Phosphatidylethanolamine(16:1(9Z)/18:2(9Z,12Z)) = Triacylglycerol (18:2(9Z,12Z)/20:5(5Z,8Z,11Z,14Z,17Z)/18:2(9Z,12Z)) + a 1-acyl-sn-glycero-3-phosphoethanolamine (n-C16:1)
Not balanced or not checked.
Compounds:
- 1,2-Diacyl-sn-glycerol(18:2(9Z,12Z)/20:5(5Z,8Z,11Z,14Z,17Z)) (MNXM1091559; biggM:12dgr182n6205n3)
- Phosphatidylethanolamine(16:1(9Z)/18:2(9Z,12Z)) (MNXM1093859; biggM:pe1619Z182n6)
- Triacylglycerol (18:2(9Z,12Z)/20:5(5Z,8Z,11Z,14Z,17Z)/18:2(9Z,12Z)) (MNXM1094223; biggM:tag182n6205n3182n6)
- a 1-acyl-sn-glycero-3-phosphoethanolamine (n-C16:1) (MNXM6601; metacycM:CPD0-2151), C21H42NO7P, charge 0, SMILES CCCCCCCCC=CCCCCCC(=O)OC[C@@H](O)COP(=O)([O-])OCC[NH3+]

The same reaction in each source database:
- BiGG: 1-Acyl-sn-glycero-3-phosphoethanolamine (n-C16:1) + Triacylglycerol (18:2(9Z,12Z)/20:5(5Z,8Z,11Z,14Z,17Z)/18:2(9Z,12Z)) = 1,2-Diacyl-sn-glycerol(18:2(9Z,12Z)/20:5(5Z,8Z,11Z,14Z,17Z)) + Phosphatidylethanolamine(16:1(9Z)/18:2(9Z,12Z))

Names: Phospholipid: diacylglycerol acyltransferase (18:2(9Z,12Z)/20:5(5Z,8Z,11Z,14Z,17Z)/18:2(9Z,12Z))

Source identifiers: BiGG PLDAGAT_LNA_EPA_LNA_PE_11_c
MetaNetX MNXR161557
